MPS II - Hunter syndrome (HS-GAG degradation)

Organism: Homo sapiens
Source: Reactome R-HSA-2206296

Mucopolysaccharidosis II (MPS II, Hunter syndrome, MIM:309900) is an X-linked, recessive genetic disorder which therefore primarily affects males. MPS II was first described in 1917, by Major Charles Hunter (Hunter 1917) and is caused by a deficiency (or absence) of iduronate-2-sulfatase (IDS, MIM:300823), which would normally hydrolyse the 2-sulfate groups of the L-iduronate 2-sulfate units of dermatan sulfate, heparan sulfate and heparin. Without IDS, these GAGs accumulate in the body and are excessively excreted in urine. Although the disease was known since the early 1970s, being the first MPS to be defined clinically in humans, it wasn't until the 1990s that IDS was cloned. It is now known to be localized to Xq28 (Wilson et al. 1991) and contain 9 exons (Flomen et al. 1993) spanning approximately 24 kb (Wilson et al. 1993).
Build up can occur in the liver and spleen as well as in the walls and valves of the heart (reduced hepatic and cardiac function, liver/spleen hepatosplenomegaly), airways (leading to obstructive airway disease), all major joints and bones (joint stiffness and skeletal deformities) and in brain (severe mental retardation). The rate of progression and degree of severity of the disorder can be different for each person with MPS II. Severe forms of the disorder can result in death in childhood whereas those with a "milder" form can expect to live to their 20's or 30's. Some patients even survive into their fifth and sixth decades of life (Wraith et al. 2008, Beck 2011).
PMID: 1901826, 8244397, 21235446, 19979883, 8490623, 18038146

Parent pathway: Mucopolysaccharidoses

Steps:

(1) Defective IDS does not hydrolyse Heparan sulfate chain(5)
Failed reaction: it does not take place, and no products form. Normal inputs: H2O + IdoA2S-GlcNS3S- group
Location: lysosomal lumen
Defective catalyst: Ca2+:Ca2+:IDS mutants:IDS mutants, lacking its normal iduronate-2-sulfatase activity (EC 3.1.6.13)
Mucopolysaccharidosis II (MPS II, Hunter syndrome, MIM:309900) is an X-linked genetic disorder caused by defects in the gene encoding the enzyme iduronate 2-sulfatase (IDS, MIM:300823). This causes an accumulation of the GAGs dermatan sulfate and heparan sulfate and their excessive excretion in urine. MPS II has a broad range of severity with variable mental retardation and life expectancy. This disease has a prevelence of approximately 1 in 170,000 male births (Muenzer et al. 2009). The R468 codon may be a mutational hot-spot, as it has been noted in patients with diverse ethnic origins: R468W (Crotty et al. 1992), R468L and R468Q (Isogai et al. 1998). R443X is also a frequent mutation (Froissart et al. 1998).
Where:
  IdoA2S-GlcNS3S- group = beta-D-IdoA2S-(1->4)-alpha-D-GlcNS3S-(1->4)-beta-D-GlcA-(1->3)-beta-D-Gal-(1->3)-beta-D-Gal-(1->4)-beta-D-Xyl-yl group
  Ca2+:Ca2+:IDS mutants:IDS mutants = complex of 2 IDS mutants, 2 Ca2+
  IDS mutants = any of IDS (34-455) R443* {L-arginine 443 mutated}, IDS (456-550) R468Q {L-arginine 468 mutated}, IDS (456-550) R468L {L-arginine 468 mutated}, IDS (456-550) R468W {L-arginine 468 mutated}
PMID: 9501270, 9660053, 1284597, 19901005

Genes (1): IDS